# 2,4,5-Trichloro-2,5-cyclohexadiene-1-ol <=> 2,5-Dichlorophenol + Hydrochloric acid
KEGG reaction R05484

## Equation
2,4,5-Trichloro-2,5-cyclohexadiene-1-ol <=> 2,5-Dichlorophenol + Hydrochloric acid

## Compounds
* Hydrochloric acid (C01327, HCl)
* 2,4,5-Trichloro-2,5-cyclohexadiene-1-ol (C06598, C6H5Cl3O)
* 2,5-Dichlorophenol (C06602, C6H4Cl2O)

## Substrate-product pairs
* 2,4,5-Trichloro-2,5-cyclohexadiene-1-ol / 2,5-Dichlorophenol (RC02003)

## Pathways
* Chlorocyclohexane and chlorobenzene degradation (map00361)
* Microbial metabolism in diverse environments (map01120)

## Comment
* spontaneous
